MNXR150141: reaction in the MetaNetX namespace

Reaction: cis-Prenyl-tRNA (MNXM726713) = tRNA containing 6-isopentenyladenosine (MNXM741487)
Not balanced or not checked.

The same reaction in each source database:
- KEGG R08077: tRNA containing 6-isopentenyladenosine <=> cis-Prenyl-tRNA
